Very-Long-Chain Acyl-CoA Dehydrogenase Deficiency (VLCAD)
Source: PathBank, through Pathway Commons. Organism: Homo sapiens.
Genes (17): ACAA2, ACADL, ACADM, ACADS, ACADSB, ACADVL, ACAT1, ACAT2, ACSL1, CPT1A, CPT2, ECHS1, GCDH, HADH, HADHA, HADHB, HSD17B10
Small molecules (39): (E)-hexadec-2-enoyl-CoA(4-); (R)-3-hydroxybutanoyl-CoA; (R)-carnitine; (S)-3-hydroxydecanoyl-CoA; (S)-3-hydroxyhexanoyl-CoA; (S)-3-hydroxylauroyl-CoA; (S)-3-hydroxyoctanoyl-CoA; (S)-3-hydroxypalmitoyl-CoA; (S)-3-hydroxytetradecanoyl-CoA; 3-oxodecanoyl-CoA; 3-oxohexanoyl-CoA; 3-oxolauroyl-CoA; 3-oxooctanoyl-CoA; 3-oxopalmitoyl-CoA; 3-oxotetradecanoyl-CoA; Coenzyme A; NAD(+); NADH; O-palmitoyl-L-carnitine; acetoacetyl-CoA; acetyl-CoA; adenosine 5'-monophosphate; butyryl-CoA(4-); crotonoyl-CoA; decanoyl-CoA; flavoprotein; glutaryl-CoA; hexadecanoic acid; hexanoyl-CoA; hydron; lauroyl-CoA; myristoyl-CoA; octanoyl-CoA; palmitoyl-CoA; trans-dec-2-enoyl-CoA; trans-hex-2-enoyl-CoA; trans-oct-2-enoyl-CoA; trans-tetradec-2-enoyl-CoA; water
These relations were computed from reaction records, so a cited paper may support only one of the underlying steps.

Relations between its molecules:
ACAA2 catalyses a step that precedes the step catalysed by ACADL [PMID 1047780, 4721607, 7775433, 7923814, 8241273, 8973539 and 7 more]; ACADM [PMID 1047780, 1730577, 1912723, 2565344, 3035565, 7318031 and 23 more]; ACADSB [PMID 1047780, 2565344, 3035565, 7698750, 7923814, 8276399 and 12 more]; ACADS [PMID 2565344, 3035565, 7649996, 7698750, 7775433, 7923814 and 15 more]; ACADVL [PMID 7649996, 7775433, 7923814, 9469587, 9568246, 9819701 and 8 more]; ACAT1 [PMID 676035, 3709573, 4721607, 7649996, 7775433, 7923814 and 14 more]; ACAT2 [PMID 15733928, 18371312]; CPT1A; CPT2 [PMID 1528846, 1988962, 4721607, 7649996, 7711730, 7775433 and 14 more]; HADHA [PMID 1550553, 4721607, 8241273]; HADHB [PMID 1550553, 3597357, 4062874, 4721607, 7649996, 7775433 and 18 more]; HADH, HSD17B10 [PMID 7567999, 7649996, 7775433, 7846063, 7923814, 7946524 and 13 more].
ACADL catalyses a step that precedes the step catalysed by ACAA2 [PMID 1047780, 4721607, 7775433, 7923814, 8241273, 8973539 and 9 more]; ACADM [PMID 1047780, 1730577, 1912723, 2565344, 3035565, 7318031 and 15 more]; ACADSB [PMID 1047780, 2565344, 3035565, 7698750, 8276399, 8973539 and 9 more]; ACADS [PMID 1047780, 2565344, 3035565, 7698750, 8276399, 8973539 and 10 more]; ACADVL [PMID 1047780, 8973539, 9469587, 9510849, 9819701, 10407780 and 7 more]; ACAT1 [PMID 20167786, 34289383]; ECHS1 [PMID 1047780, 1540149, 1730577, 1912723, 7318031, 7775433 and 13 more]; GCDH [PMID 1047780, 8973539, 9469587, 9819701, 10407780, 11135616 and 1 more]; HADHA [PMID 1540149, 1550553, 13295225]; HADHB [PMID 1047780, 1540149, 1550553, 7775433, 7923814, 8973539 and 10 more].
ACADM catalyses a step that precedes the step catalysed by ACAA2 [PMID 1047780, 2565344, 3035565, 3597357, 4062874, 7649996 and 16 more]; ACADL [PMID 1047780, 8973539, 9469587, 9819701, 10407780, 11135616 and 1 more]; ACADSB [PMID 1047780, 2565344, 3035565, 7698750, 8276399, 8973539 and 10 more]; ACADS [PMID 1047780, 2565344, 3035565, 7698750, 8276399, 8973539 and 9 more]; ACADVL [PMID 1047780, 2565344, 3035565, 8973539, 9469587, 9510849 and 8 more]; ACAT1 [PMID 676035, 2565344, 3035565, 9819701, 20195903, 20490924]; ECHS1 [PMID 1047780, 2565344, 3035565, 3597357, 7558027, 7698750 and 19 more]; GCDH [PMID 1047780, 8973539, 9469587, 9819701, 10407780, 11135616]; HADHA; HADHB [PMID 1047780, 2565344, 3035565, 3597357, 4062874, 7558027 and 25 more].
ACADS catalyses a step that precedes the step catalysed by ACAA2 [PMID 2565344, 3035565, 3597357, 4062874, 7649996, 7775433 and 13 more]; ACADL, GCDH; ACADM [PMID 2565344, 3035565, 7698750, 8276399, 12359132, 12359260 and 3 more]; ACADSB [PMID 2565344, 3035565, 7698750, 8276399, 12359132, 12359260 and 1 more]; ACADVL [PMID 2565344, 3035565, 9510849, 11751554, 20195903, 20490924]; ACAT1 [PMID 676035, 2565344, 3035565, 20195903, 20490924]; ECHS1 [PMID 2565344, 3035565, 3597357, 7558027, 7698750, 8276399 and 9 more].
ACADSB catalyses a step that precedes the step catalysed by ACAA2 [PMID 1047780, 7923814, 8973539, 9469587, 9568246, 9819701 and 5 more]; ACADL [PMID 1047780, 8973539, 9469587, 9819701, 10407780, 11135616 and 1 more]; ACADM [PMID 1047780, 1730577, 1912723, 2565344, 3035565, 7318031 and 14 more]; ACADS [PMID 1047780, 2565344, 3035565, 7698750, 8276399, 8973539 and 9 more]; ACADVL [PMID 1047780, 8973539, 9469587, 9510849, 9819701, 10407780 and 6 more]; ACAT1; ECHS1 [PMID 1047780, 1730577, 1912723, 1988037, 2112956, 2565344 and 21 more]; GCDH [PMID 1047780, 8973539, 9469587, 9819701, 10407780, 11135616].
ACADVL catalyses a step that precedes the step catalysed by ACADL, ACADSB; ACADM [PMID 1730577, 2565344, 20195903, 20490924]; ACADS [PMID 2565344, 20195903, 20490924]; ECHS1 [PMID 1730577, 20195903, 20490924]; HADHA [PMID 1540149, 1550553, 13295225]; HADHB [PMID 1540149, 1550553, 7649996, 7775433, 7923814, 9469587 and 11 more].
ACAT1 catalyses a step that precedes the step catalysed by ACAA2 [PMID 676035, 3597357, 3709573, 4062874, 4721607, 7649996 and 17 more]; ACADSB [PMID 676035, 2565344, 3035565, 7698750, 8276399, 12359132 and 2 more]; ACAT2 [PMID 5725512, 15733928, 17371050]; ACSL1 [PMID 676035, 8584017, 9784915, 10479480, 10548543, 10675551 and 2 more]; CPT2 [PMID 676035, 1528846, 1988962, 7711730, 11274214, 17371050 and 2 more]; HADHA [PMID 1550553, 20167786, 34289383]; HADHB [PMID 676035, 1550553, 3597357, 4062874, 7639525, 7649996 and 19 more]; HADH [PMID 676035, 17143551, 17143552, 20195903, 20490924]; HSD17B10 [PMID 676035, 12872843, 17143551, 17143552].
ACAT2 catalyses a step that precedes the step catalysed by ACAA2 [PMID 15733928, 18371312]; ACADSB, HADHA; ACAT1 [PMID 5725512, 15733928, 17371050]; ACSL1 [PMID 1531127, 7911016, 8584017, 9380443, 9784915, 10479480 and 10 more]; CPT2 [PMID 44, 1528846, 3955080, 7551818, 7977144, 8214594 and 30 more]; HADHB [PMID 7639525, 15733928].
ACSL1 catalyses a step that precedes the step catalysed by CPT1A [PMID 44, 1531127, 1988962, 3955080, 7551818, 7977144 and 41 more]; CPT2 [PMID 44, 1528846, 1531127, 1988962, 3955080, 7551818 and 38 more].
CPT1A catalyses a step that precedes the step catalysed by ACAA2 [PMID 18371312, 29425493]; ACADL, ACADM, ACADVL, HADHA; ACSL1 [PMID 44, 1531127, 1988962, 3955080, 7551818, 7977144 and 43 more]; CPT2 [PMID 1528846, 9691089, 29425493]; HADHB [PMID 7639525, 29425493].
CPT2 catalyses a step that precedes the step catalysed by ACAA2 [PMID 1528846, 7649996, 7775433, 7923814, 9469587, 9568246 and 10 more]; ACADL [PMID 8973539, 10407780, 11356167]; ACADM [PMID 1528846, 1988962, 2565344, 3035565, 9819701, 11274214 and 2 more]; ACADVL [PMID 1528846, 1540149, 1988962, 7711730, 9510849, 11274214 and 5 more]; ACAT1 [PMID 676035, 1528846, 5725512, 17371050]; ACAT2 [PMID 44, 1528846, 1988962, 3955080, 7551818, 7977144 and 32 more]; ACSL1 [PMID 44, 1528846, 1531127, 1988962, 3955080, 7551818 and 38 more]; CPT1A [PMID 1528846, 9691089]; HADHA; HADHB [PMID 1528846, 1988962, 7639525, 7649996, 7775433, 7923814 and 12 more].
ECHS1 catalyses a step that precedes the step catalysed by ACADL [PMID 1047780, 7775433, 7923814, 8973539, 9469587, 9568246 and 5 more]; ACADM [PMID 1047780, 2565344, 3035565, 7698750, 7923814, 8188708 and 15 more]; ACADSB [PMID 1047780, 2565344, 3035565, 7698750, 7923814, 8276399 and 12 more]; ACADS [PMID 2565344, 3035565, 7698750, 8188708, 8276399, 11580916 and 5 more]; HADHA [PMID 1121275]; HADHB [PMID 3597357, 4062874, 7558027, 7649996, 7775433, 7846063 and 20 more]; HADH [PMID 1121275, 2817332, 4452359, 6137188, 7558027, 7567999 and 27 more]; HSD17B10 [PMID 1121275, 4452359, 6137188, 7558027, 7567999, 7649996 and 26 more].
GCDH catalyses a step that precedes the step catalysed by ACADL, ACADM, ACADS, ACADSB; ECHS1 [PMID 7558027, 9073515, 11705404].
HADH catalyses a step that precedes the step catalysed by ACAA2 [PMID 2817332, 3597357, 4062874, 7567999, 7649996, 7775433 and 21 more]; ACAT1 [PMID 676035, 3709573, 8687463, 10231530, 17143551, 17143552 and 2 more]; ACAT2; ECHS1 [PMID 1730577, 1912723, 4452359, 6137188, 7318031, 7558027 and 27 more]; HADHA [PMID 1550553, 8687463]; HADHB [PMID 1550553, 2817332, 3597357, 4062874, 7558027, 7567999 and 27 more]; HSD17B10 [PMID 4452359, 6137188, 7567999, 7834997, 8962082, 11750882].
HADHA catalyses a step that precedes the step catalysed by ACAA2 [PMID 1550553, 4721607, 8241273, 18371312]; ACADL [PMID 1540149, 1550553, 13295225, 19737925]; ACADM, ACADS [PMID 1550553, 3597357, 13295225]; ACADSB, ACADVL, ACAT2, CPT1A, ECHS1; ACAT1 [PMID 1550553, 3709573, 17371050, 19737925, 20167786, 34289383]; CPT2 [PMID 7711730, 19737925]; HADH [PMID 2817332, 10231530]; HSD17B10 [PMID 9553139].
HADHB catalyses a step that precedes the step catalysed by ACAA2 [PMID 1550553, 3597357, 4062874, 4721607, 7649996, 7775433 and 17 more]; ACADL [PMID 1047780, 1540149, 1550553, 7775433, 7923814, 8973539 and 9 more]; ACADM [PMID 1047780, 1550553, 1730577, 2565344, 3035565, 3597357 and 23 more]; ACADSB [PMID 1047780, 2565344, 3035565, 7698750, 7923814, 8276399 and 10 more]; ACADS [PMID 1550553, 2565344, 3035565, 3597357, 7649996, 7698750 and 18 more]; ACADVL [PMID 9510849, 11427448, 20195903, 20490924, 21281499]; ACAT1 [PMID 676035, 1550553, 3709573, 7649996, 7775433, 7923814 and 17 more]; ACAT2 [PMID 15733928]; CPT1A; CPT2 [PMID 1528846, 1988962, 7649996, 7711730, 7775433, 7923814 and 11 more]; ECHS1 [PMID 1730577, 3597357, 4062874, 7558027, 7649996, 7775433 and 20 more]; HADH [PMID 7558027, 7567999, 7649996, 7775433, 7846063, 7923814 and 20 more]; HSD17B10 [PMID 7558027, 7567999, 7649996, 7775433, 7846063, 7923814 and 19 more].
HSD17B10 catalyses a step that precedes the step catalysed by ACAA2 [PMID 7567999, 7649996, 7775433, 7846063, 7923814, 7946524 and 15 more]; ACAT1 [PMID 676035, 5725512, 12696021, 12872843, 15342248, 17143551 and 2 more]; ACAT2 [PMID 12696021]; ECHS1 [PMID 4452359, 6137188, 7558027, 7567999, 7649996, 7775433 and 23 more]; HADHA; HADHB [PMID 7558027, 7567999, 7649996, 7775433, 7846063, 7923814 and 20 more]; HADH [PMID 4452359, 6137188, 7567999, 7834997, 8962082, 11750882].
Each of trans-dec-2-enoyl-CoA, trans-oct-2-enoyl-CoA is consumed under control of ECHS1 [PMID 13295248]; HADHA, HADHB.
Coenzyme A is consumed under control of ACAA2, ACAT1, ACAT2, ACSL1, CPT1A, CPT2, HADHA, HADHB.
acetoacetyl-CoA is consumed under control of ACAT1, ACAT2, HADHA, HADHB.
acetyl-CoA is consumed under control of ACAA2, ACAT1, ACAT2, HADHA, HADHB.
Each of water, (R)-3-hydroxybutanoyl-CoA is consumed under control of ECHS1, HADHA, HADHB.
Each of hydron, NAD(+), NADH is consumed under control of HADH, HADHA, HADHB, HSD17B10.
crotonoyl-CoA is consumed under control of ACADL, ACADM, ACADS, ACADSB, ECHS1.
3-oxopalmitoyl-CoA is consumed under control of ACAA2, HADH; HADHA, HADHB [PMID 1550553].
lauroyl-CoA is consumed under control of ACAA2, ACADL, ACADM, HADHA, HADHB.
glutaryl-CoA is consumed under control of GCDH.
palmitoyl-CoA is consumed under control of ACADL, ACADM, ACADVL, CPT1A, CPT2.
myristoyl-CoA is consumed under control of ACAA2, HADHA, HADHB; ACADL [PMID 1540149, 13295225].
octanoyl-CoA is consumed under control of ACAA2, ACADL, HADHA, HADHB.
hexadecanoic acid is consumed under control of ACSL1 [PMID 1531127, 10548543, 17379924, 17681178].
(R)-carnitine is consumed under control of CPT1A [PMID 44, 1988962, 3955080, 7551818, 7977144, 8214594 and 30 more]; CPT2 [PMID 44, 1528846, 1988962, 3955080, 7551818, 7977144 and 31 more].
O-palmitoyl-L-carnitine is consumed under control of CPT1A; CPT2 [PMID 1528846, 1988962, 7711730].
Each of (S)-3-hydroxypalmitoyl-CoA, (S)-3-hydroxytetradecanoyl-CoA is consumed under control of ECHS1, HADH; HADHA, HADHB [PMID 1550553].
hexanoyl-CoA is consumed under control of ACAA2, ACADL, ACADM, ACADS, ACADSB, HADHA, HADHB.
3-oxohexanoyl-CoA is consumed under control of HADHA, HADHB [PMID 1550553]; HADH, HSD17B10.
(S)-3-hydroxylauroyl-CoA is consumed under control of ECHS1, HADHA, HADHB; HADH [PMID 8687463].
Each of trans-tetradec-2-enoyl-CoA, (E)-hexadec-2-enoyl-CoA(4-) is consumed under control of ECHS1; HADHA, HADHB [PMID 1550553].
Each of 3-oxolauroyl-CoA, 3-oxotetradecanoyl-CoA is consumed under control of HADHA, HADHB [PMID 1550553]; HADH.
Each of 3-oxooctanoyl-CoA, 3-oxodecanoyl-CoA is consumed under control of ACAA2, HADH, HSD17B10; HADHA, HADHB [PMID 1550553].
Each of (S)-3-hydroxyhexanoyl-CoA, (S)-3-hydroxydecanoyl-CoA, (S)-3-hydroxyoctanoyl-CoA is consumed under control of ECHS1, HADHA, HADHB, HSD17B10; HADH [PMID 8687463].
decanoyl-CoA is consumed under control of ACAA2, HADHA, HADHB; ACADM [PMID 3597357, 13295225].
trans-hex-2-enoyl-CoA is consumed under control of ECHS1 [PMID 20195903, 20490924].
butyryl-CoA(4-) is consumed under control of ACAA2 [PMID 20195903, 20490924]; ACADL, ACAT1; ACADM, ACADSB [PMID 2565344]; ACADS [PMID 2565344, 3597357, 13295225, 20195903, 20490924].
trans-dec-2-enoyl-CoA is used to produce (S)-3-hydroxydecanoyl-CoA [PMID 13295248].
Coenzyme A is used to produce (R)-carnitine, acetyl-CoA, adenosine 5'-monophosphate, hexanoyl-CoA, myristoyl-CoA, octanoyl-CoA, palmitoyl-CoA.
acetoacetyl-CoA is used to produce (R)-3-hydroxybutanoyl-CoA, acetyl-CoA.
acetyl-CoA is used to produce 3-oxodecanoyl-CoA, 3-oxohexanoyl-CoA, 3-oxolauroyl-CoA, 3-oxooctanoyl-CoA, 3-oxopalmitoyl-CoA, 3-oxotetradecanoyl-CoA, Coenzyme A, acetoacetyl-CoA.
water is used to produce (R)-3-hydroxybutanoyl-CoA, (S)-3-hydroxydecanoyl-CoA, (S)-3-hydroxyhexanoyl-CoA, (S)-3-hydroxyoctanoyl-CoA, (S)-3-hydroxypalmitoyl-CoA, (S)-3-hydroxytetradecanoyl-CoA.
Each of hydron, NADH is used to produce (S)-3-hydroxydecanoyl-CoA, (S)-3-hydroxyhexanoyl-CoA, (S)-3-hydroxylauroyl-CoA, (S)-3-hydroxyoctanoyl-CoA, (S)-3-hydroxypalmitoyl-CoA, (S)-3-hydroxytetradecanoyl-CoA, NAD(+).
(R)-3-hydroxybutanoyl-CoA is used to produce acetoacetyl-CoA, crotonoyl-CoA, water.
crotonoyl-CoA is used to produce (R)-3-hydroxybutanoyl-CoA, butyryl-CoA(4-).
3-oxopalmitoyl-CoA is used to produce (S)-3-hydroxypalmitoyl-CoA, NAD(+), acetyl-CoA; myristoyl-CoA [PMID 1550553].
lauroyl-CoA is used to produce 3-oxotetradecanoyl-CoA, Coenzyme A, trans-tetradec-2-enoyl-CoA.
glutaryl-CoA is used to produce crotonoyl-CoA.
palmitoyl-CoA is used to produce (E)-hexadec-2-enoyl-CoA(4-), Coenzyme A, O-palmitoyl-L-carnitine.
myristoyl-CoA is used to produce 3-oxopalmitoyl-CoA, Coenzyme A; trans-tetradec-2-enoyl-CoA [PMID 1540149, 13295225].
octanoyl-CoA is used to produce 3-oxodecanoyl-CoA, Coenzyme A; trans-oct-2-enoyl-CoA [PMID 3597357, 13295225].
hexadecanoic acid is used to produce palmitoyl-CoA; adenosine 5'-monophosphate [PMID 1531127, 8584017].
NAD(+) is used to produce 3-oxodecanoyl-CoA, 3-oxohexanoyl-CoA, 3-oxolauroyl-CoA, 3-oxooctanoyl-CoA, 3-oxopalmitoyl-CoA, 3-oxotetradecanoyl-CoA, NADH, hydron.
(R)-carnitine is used to produce Coenzyme A; O-palmitoyl-L-carnitine [PMID 1735445, 1988962, 2355017, 6361812, 7892212].
O-palmitoyl-L-carnitine is used to produce palmitoyl-CoA; (R)-carnitine [PMID 1528846, 1735445, 1988962, 2355017, 6361812, 7892212].
(S)-3-hydroxypalmitoyl-CoA is used to produce (E)-hexadec-2-enoyl-CoA(4-), NADH, hydron, water; 3-oxopalmitoyl-CoA [PMID 1550553].
(S)-3-hydroxytetradecanoyl-CoA is used to produce NADH, hydron, trans-tetradec-2-enoyl-CoA, water; 3-oxotetradecanoyl-CoA [PMID 1550553, 1651711, 7150615, 8188243, 8687463, 9553139 and 2 more].
trans-oct-2-enoyl-CoA is used to produce (S)-3-hydroxyoctanoyl-CoA [PMID 8012501, 8188243, 13295248].
hexanoyl-CoA is used to produce 3-oxooctanoyl-CoA, Coenzyme A; trans-hex-2-enoyl-CoA [PMID 1774065, 3597357, 6240978, 7876265, 12654921, 17603022].
3-oxohexanoyl-CoA is used to produce (S)-3-hydroxyhexanoyl-CoA, NAD(+).
(S)-3-hydroxylauroyl-CoA is used to produce NADH, hydron, trans-tetradec-2-enoyl-CoA; 3-oxolauroyl-CoA [PMID 1550553, 1651711, 7150615, 8188243, 8687463, 9553139 and 2 more].
trans-tetradec-2-enoyl-CoA is used to produce (S)-3-hydroxytetradecanoyl-CoA [PMID 1550553].
3-oxolauroyl-CoA is used to produce NAD(+); (S)-3-hydroxylauroyl-CoA [PMID 1550553, 1651711, 7150615, 8188243, 8687463, 9553139 and 2 more].
3-oxooctanoyl-CoA is used to produce (S)-3-hydroxyoctanoyl-CoA, NAD(+), acetyl-CoA; hexanoyl-CoA [PMID 1121274, 1679347, 3194209, 6378901, 8241273].
(S)-3-hydroxyhexanoyl-CoA is used to produce NADH, hydron, trans-hex-2-enoyl-CoA, water; 3-oxohexanoyl-CoA [PMID 1550553, 1651711, 7150615, 8188243, 8687463, 9553139 and 2 more].
(S)-3-hydroxydecanoyl-CoA is used to produce NADH, hydron, trans-dec-2-enoyl-CoA, water; 3-oxodecanoyl-CoA [PMID 1550553, 1651711, 7150615, 8188243, 8687463, 9553139 and 2 more].
decanoyl-CoA is used to produce trans-dec-2-enoyl-CoA [PMID 3597357, 13295225]; 3-oxolauroyl-CoA, Coenzyme A.
3-oxodecanoyl-CoA is used to produce NAD(+), acetyl-CoA; octanoyl-CoA [PMID 1550553]; (S)-3-hydroxydecanoyl-CoA [PMID 1550553, 1651711, 7150615, 8188243, 8687463, 9553139 and 2 more].
(S)-3-hydroxyoctanoyl-CoA is used to produce NADH, hydron, trans-oct-2-enoyl-CoA, water; 3-oxooctanoyl-CoA [PMID 1550553, 1651711, 7150615, 8188243, 8687463, 9553139 and 2 more].
trans-hex-2-enoyl-CoA is used to produce (S)-3-hydroxyhexanoyl-CoA [PMID 8012501, 8188243].
3-oxotetradecanoyl-CoA is used to produce (S)-3-hydroxytetradecanoyl-CoA, NAD(+).
butyryl-CoA(4-) is used to produce 3-oxohexanoyl-CoA, Coenzyme A, crotonoyl-CoA.
(E)-hexadec-2-enoyl-CoA(4-) is used to produce (S)-3-hydroxypalmitoyl-CoA [PMID 1550553, 8012501, 8188243].
ACAA2 controls production of 3-oxodecanoyl-CoA, 3-oxohexanoyl-CoA, 3-oxolauroyl-CoA, 3-oxooctanoyl-CoA, 3-oxopalmitoyl-CoA, 3-oxotetradecanoyl-CoA, Coenzyme A, acetyl-CoA, hexanoyl-CoA, myristoyl-CoA, octanoyl-CoA.
ACADL controls production of (E)-hexadec-2-enoyl-CoA(4-), butyryl-CoA(4-), crotonoyl-CoA, trans-hex-2-enoyl-CoA, trans-oct-2-enoyl-CoA; trans-tetradec-2-enoyl-CoA [PMID 1540149, 13295225].
ACADM controls production of trans-dec-2-enoyl-CoA [PMID 3597357, 13295225]; (E)-hexadec-2-enoyl-CoA(4-), crotonoyl-CoA, trans-hex-2-enoyl-CoA, trans-tetradec-2-enoyl-CoA; butyryl-CoA(4-) [PMID 20195903, 20490924].
Each of ACADS, ACADSB controls production of butyryl-CoA(4-), crotonoyl-CoA, trans-hex-2-enoyl-CoA.
ACADVL controls production of (E)-hexadec-2-enoyl-CoA(4-) [PMID 1540149, 13295225].
ACAT1 controls production of 3-oxohexanoyl-CoA, Coenzyme A, acetoacetyl-CoA, acetyl-CoA.
ACAT2 controls production of Coenzyme A, acetoacetyl-CoA, acetyl-CoA.
ACSL1 controls production of palmitoyl-CoA; adenosine 5'-monophosphate [PMID 1531127, 9784915, 10479480, 10675551, 11060359, 11356164 and 2 more].
CPT1A controls production of Coenzyme A, palmitoyl-CoA; (R)-carnitine [PMID 44, 3955080, 7551818, 7977144, 8214594, 8491807 and 29 more]; O-palmitoyl-L-carnitine [PMID 1988962, 9344464, 9691089, 11356169, 11790793, 14517221 and 2 more].
CPT2 controls production of Coenzyme A, palmitoyl-CoA; (R)-carnitine [PMID 44, 1528846, 1988962, 3955080, 7551818, 7977144 and 31 more]; O-palmitoyl-L-carnitine [PMID 1528846, 1988962].
ECHS1 controls production of (E)-hexadec-2-enoyl-CoA(4-), (R)-3-hydroxybutanoyl-CoA, (S)-3-hydroxypalmitoyl-CoA, (S)-3-hydroxytetradecanoyl-CoA, crotonoyl-CoA, trans-dec-2-enoyl-CoA, trans-hex-2-enoyl-CoA, trans-oct-2-enoyl-CoA, trans-tetradec-2-enoyl-CoA, water; (S)-3-hydroxyhexanoyl-CoA, (S)-3-hydroxyoctanoyl-CoA [PMID 13295248]; (S)-3-hydroxydecanoyl-CoA [PMID 1730577, 1912723, 7318031, 13295248].
GCDH controls production of crotonoyl-CoA.
HADH controls production of (S)-3-hydroxydecanoyl-CoA, (S)-3-hydroxyhexanoyl-CoA, (S)-3-hydroxylauroyl-CoA, (S)-3-hydroxyoctanoyl-CoA, (S)-3-hydroxypalmitoyl-CoA, (S)-3-hydroxytetradecanoyl-CoA, 3-oxopalmitoyl-CoA, 3-oxotetradecanoyl-CoA, NAD(+), NADH, hydron; 3-oxodecanoyl-CoA, 3-oxohexanoyl-CoA, 3-oxolauroyl-CoA, 3-oxooctanoyl-CoA [PMID 8687463].
Each of HADHA, HADHB controls production of (E)-hexadec-2-enoyl-CoA(4-), (R)-3-hydroxybutanoyl-CoA, (S)-3-hydroxydecanoyl-CoA, (S)-3-hydroxyhexanoyl-CoA, (S)-3-hydroxylauroyl-CoA, (S)-3-hydroxyoctanoyl-CoA, 3-oxodecanoyl-CoA, 3-oxohexanoyl-CoA, 3-oxolauroyl-CoA, 3-oxooctanoyl-CoA, Coenzyme A, NAD(+), NADH, acetoacetyl-CoA, acetyl-CoA, hexanoyl-CoA, hydron, trans-dec-2-enoyl-CoA, trans-oct-2-enoyl-CoA, trans-tetradec-2-enoyl-CoA, water; (S)-3-hydroxypalmitoyl-CoA, (S)-3-hydroxytetradecanoyl-CoA, 3-oxopalmitoyl-CoA, 3-oxotetradecanoyl-CoA, myristoyl-CoA, octanoyl-CoA [PMID 1550553].
HSD17B10 controls production of (S)-3-hydroxydecanoyl-CoA, (S)-3-hydroxyhexanoyl-CoA, (S)-3-hydroxyoctanoyl-CoA, 3-oxodecanoyl-CoA, 3-oxohexanoyl-CoA, 3-oxooctanoyl-CoA, NAD(+), NADH, hydron.
trans-dec-2-enoyl-CoA reacts with water.
Coenzyme A reacts with 3-oxodecanoyl-CoA, 3-oxooctanoyl-CoA, 3-oxopalmitoyl-CoA, O-palmitoyl-L-carnitine, acetoacetyl-CoA, hexadecanoic acid.
acetyl-CoA reacts with butyryl-CoA(4-), decanoyl-CoA, hexanoyl-CoA, lauroyl-CoA, myristoyl-CoA, octanoyl-CoA.
water reacts with (E)-hexadec-2-enoyl-CoA(4-), crotonoyl-CoA, trans-hex-2-enoyl-CoA, trans-oct-2-enoyl-CoA, trans-tetradec-2-enoyl-CoA.
hydron reacts with 3-oxodecanoyl-CoA, 3-oxohexanoyl-CoA, 3-oxolauroyl-CoA, 3-oxooctanoyl-CoA, 3-oxopalmitoyl-CoA, 3-oxotetradecanoyl-CoA, NADH.
3-oxopalmitoyl-CoA reacts with NADH.
palmitoyl-CoA reacts with (R)-carnitine.
NAD(+) reacts with (S)-3-hydroxydecanoyl-CoA, (S)-3-hydroxyhexanoyl-CoA, (S)-3-hydroxylauroyl-CoA, (S)-3-hydroxyoctanoyl-CoA, (S)-3-hydroxypalmitoyl-CoA, (S)-3-hydroxytetradecanoyl-CoA.
NADH reacts with 3-oxodecanoyl-CoA, 3-oxohexanoyl-CoA, 3-oxolauroyl-CoA, 3-oxooctanoyl-CoA, 3-oxotetradecanoyl-CoA.
Each of ACADL, ACADM, ACADS, ACADSB, ACADVL controls transport of the chemical flavoprotein.
Found in complexes with one another: HADHA, HADHB [PMID 8163672, 14681455, 29915090].